Text mining of the figure suggests these Homo sapiens genes: CTNNB1, AR, FGF5, LEF1, SHH, DKK1

Caption: a Schematic diagram of hair follicles during anagen. b An enlarged view of the DP area and the signaling pathways that occur in it. c The molecular mechanism of FGF5 signaling cascade occurs in DPC, which changes the wool and the active hair-follicle density. The FGF5 protein secreted by the outer root sheath cells binds to its receptor FGFR1, causing changes in related signals in DPCs. Among them, the expression levels of SRD5A1 and HSD17β2 were changed, and the process of testosterone to DHT was also regulated. DHT can bind to AR and further into the nucleus, which positively regulates the expression of genes such as DKK1. As an inhibitor of the Wnt signaling pathway, DKK1 cascades the AR signaling pathway, and the Wnt/β-catenin signaling pathway to regulate the growth and development of hair follicles. In addition, the Shh signaling pathway and IRS-related KRTs and C-MYC also participate in the whole process as part of the downstream of the Wnt/β-catenin signaling pathway.
Paper: Crosstalk between androgen and Wnt/β-catenin leads to changes of wool density in FGF5-knockout sheep. Rui Zhang, et al. Cell Death Dis. 2020 May;11(5):407. PMC7260202, F5
Pathway figure: Crosstalk between androgen and Wnt/Beta-catenin leads to changes of wool density in FGF5-knockout sheep
